Isovaleric acidemia

Organism: Homo sapiens
Source: Reactome R-HSA-9914355

Isovaleric acidemia is an inborn error of metabolism that arises due to mutations in isovaleryl-CoA dehydrogenase (IVD), a mitochondrial enzyme that catalyzes the third step in the catabolic pathway for leucine, the conversion of isovaleryl-CoA and FAD to beta-methylcrotonyl-CoA and FADH2 (Tanaka et al, 1966; Finocchiaro et al. 1978; Rhead and Tanaka 1980). Isovaleric acidemia has variable clinical presentation and lacks a clear correspondence between genotypic alterations and phenotypic outcome (Vockley and Ensenauer, 2006). Symptoms include vomiting, seizures, low energy, and a characteristic sweaty foot odor due to presence of isovaleric acid, 3-hydroxyisovaleric acid, isovarleryl-glycine and isovaleryl-carnitine in blood and urine (Vockley et al, 1991; Mohsen et al, 1998; Zaki et al, 2017; Dercksen et al, 2012; D'Annibale et al, 2021).
Evidence (PubMed): 3597357, 28535199, 6928646, 22350545, 16602101, 5229850, 10832746, 34535384, 9665741

Part of: Diseases of branched-chain amino acid catabolism

Steps:

(1) IVD mutants don't synthesize beta-methylcrotonyl-CoA
Failed reaction: it does not take place, and no products form. Normal inputs: FAD + ISV-CoA
Takes place in: mitochondrial matrix
Defective catalyst: mutant IVD tetramer, lacking its normal 3-methylbutanoyl-CoA dehydrogenase activity (active unit: IVD mutants) (EC 1.3.8.4)
The following mutations in IVD have been identified in patients with varying phenotypic presentations of isovaleric acidemia. Each mutation identified as a member of this disease set have been shown to have significantly decreased or abolished protein levels and/or enzymatic activity (Mohsen et al, 1998; Dercksen et al, 2012; D'Annibale et al, 2021). Mutations annotated as candidates of this disease set are predicted to have compromised function based on structural modeling, predicted changes to physicochemical properties and in silico pathogenetic and stability assays (Zaki et al, 2017). Most of the mutations in this set, both candidates and members, are designated as "pathogenic" or "likely pathogenic" in ClinVar.
Members:
L45P: severely reduced protein expression (Mohsen et al, 1998)
R53P: rapidly degraded; no detectable enzyme activity (Mohsen et al, 1998; D'Annibale et al, 2021)
D72N: no detectable enzyme activity (Mohsen et al, 1998)
G123R: decreased steady state protein levels, almost no detectable enzyme activity (Dercksen et al, 2012)
T239I: reduced protein expression and enzyme activity (D'Annibale et al, 2021)
A314V: mild variant: decreased protein level and activity, but retains some function (Mohsen et al, 1998; D'Annibale et al, 2021)
M332T: reduced protein expression and enzyme activity (D'Annibale et al, 2021)
R340Q: reduced protein expression and enzyme activity (D'Annibale et al, 2021)
C360R: rapidly degraded; no detectable enzyme activity (Mohsen et al, 1998)
V374A: decreased protein stability and activity (Mohsen et al, 1998); R395C: decreased protein stability and activity (Mohsen et al, 1998)
R414L: decreased protein stability and activity (Mohsen et al, 1998; D'Annibale et al, 2021).
Candidates:
I379T: predicted to be pathogenic and destabilizing by 10 out of 12 in silico tools (Zaki et al, 2017)
R398Q: predicted to be pathogenic and destabilizing by 10 out of 12 in silico tools (Zaki et al, 2017)
Y403N: predicted to be pathogenic and destabilizing by 7 out of 12 in silico tools (Zaki et al, 2017).
Where:
  ISV-CoA = isovaleryl-CoA(4-)
  mutant IVD tetramer = complex of 4 FAD, 4 IVD mutants
  IVD mutants = any of L45P IVD, R53P IVD, D72N IVD, G123R IVD, T239I IVD, A314V IVD, M332T IVD, R340Q IVD, C360R IVD, V374A IVD, R395C IVD, R414L IVD, I379T IVD, R398Q IVD, Y403N IVD
  R414L IVD: with L-arginine residue at 414
Evidence (PubMed): 28535199, 22350545, 34535384, 9665741

Genes (1): IVD